Relations of Homo sapiens methanol in HumanCyc, through Pathway Commons
These relations were computed from reaction records, so a cited paper may support only one of the underlying steps.

methanol is produced from (-)-methyl jasmonate; methyl (indol-3-yl)acetate; methyl salicylate.